Reaction: Pelargonidin 3-glucoside (MNXM1368464) + 1-O-[(E)-feruloyl]-beta-D-glucose (MNXM13920) = Pelargonidin 3,7-di-O-beta-D-glucoside (MNXM1368870) + H(+) (MNXM1) + (E)-ferulate (MNXM573)
Mass and charge balanced.
Compounds:
- Pelargonidin 3-glucoside (MNXM1368464; seedM:cpd08919), C21H20O10, charge 0, SMILES O=C1C=C(O)C=C2OC(C3=CC=C(O)C=C3)=C(O[C@@H]3O[C@H](CO)[C@@H](O)[C@H](O)[C@H]3O)C=C12
- 1-O-[(E)-feruloyl]-beta-D-glucose (MNXM13920; chebi:81321), C16H20O9, charge 0, SMILES COC1=CC(/C=C/C(=O)O[C@@H]2O[C@H](CO)[C@@H](O)[C@H](O)[C@H]2O)=CC=C1O
- Pelargonidin 3,7-di-O-beta-D-glucoside (MNXM1368870; seedM:cpd31141), C27H30O15, charge 0, SMILES O=C1C=C(O[C@@H]2O[C@H](CO)[C@@H](O)[C@H](O)[C@H]2O)C=C2OC(C3=CC=C(O)C=C3)=C(O[C@@H]3O[C@H](CO)[C@@H](O)[C@H](O)[C@H]3O)C=C12
- H(+) (MNXM1; mnx:PROTON), H, charge 1, SMILES [H+]
- (E)-ferulate (MNXM573; chebi:29749), C10H9O4, charge -1, SMILES COC1=CC(/C=C/C(=O)[O-])=CC=C1O

The same reaction in each source database:
- ModelSEED: Pelargonidin 3-glucoside + 1-Feruloyl-D-glucose = H+ + Ferulate + Pelargonidin 3,7-di-O-beta-D-glucoside

Names: pelargonidin 3-O-glucoside 7-O-glucosyltransferase

Source identifiers: ModelSEED rxn41384
MetaNetX MNXR196792
